MNXR197185: reaction in the MetaNetX namespace

Reaction: 2-hydroxy-5-methoxy-3-[(Z,Z)-8',11',14'-pentadecatriene]-p-benzoquinone (MNXM1368757) + H(+) (MNXM1) + H2O (WATER) = O2 (MNXM735438) + dihydrosorgoleone (MNXM8546)
Mass and charge balanced.
Compounds:
- 2-hydroxy-5-methoxy-3-[(Z,Z)-8',11',14'-pentadecatriene]-p-benzoquinone (MNXM1368757; seedM:cpd22620), C22H29O4, charge -1, SMILES C=CC/C=C\C/C=C\CCCCCCC[C-]1C(=O)C(=O)C=C(OC)C1=O
- H(+) (MNXM1; mnx:PROTON), H, charge 1, SMILES [H+]
- H2O (WATER; mnx:WATER), H2O, charge 0, SMILES [H]O[H]
- O2 (MNXM735438; chebi:15379), O2, charge 0, SMILES O=O
- dihydrosorgoleone (MNXM8546; metacycM:CPD-10258), C22H32O3, charge 0, SMILES C=CC/C=C\C/C=C\CCCCCCCC1=C(O)C(O)=CC(OC)=C1

The same reaction in each source database:
- ModelSEED rxn41680: O2 + dihydrosorgoleone = H2O + H+ + 2-hydroxy-5-methoxy-3-[(Z,Z)-8',11',14'-pentadecatriene]-p-benzoquinone
